MNXR139132: 4-hydroxyphenylacetate:CoA ligase (AMP-forming)

Reaction: diphosphate + AMP + 4-hydroxyphenylacetyl-CoA = ATP + CoA + 4-hydroxyphenylacetate
Mass and charge balanced.
Compounds:
- diphosphate (MNXM11; chebi:33019), HO7P2, charge -3, SMILES [H]OP(=O)([O-])OP(=O)([O-])[O-]
- AMP (MNXM728294; chebi:456215), C10H12N5O7P, charge -2, SMILES NC1=NC=NC2=C1N=CN2[C@@H]1O[C@H](COP(=O)([O-])[O-])[C@@H](O)[C@H]1O
- 4-hydroxyphenylacetyl-CoA (MNXM735077; chebi:189557), C29H38N7O18P3S, charge -4, SMILES CC(C)(COP(=O)([O-])OP(=O)([O-])OC[C@H]1O[C@@H](N2C=NC3=C2N=CN=C3N)[C@H](O)[C@@H]1OP(=O)([O-])[O-])[C@@H](O)C(=O)NCCC(=O)NCCSC(=O)CC1=CC=C(O)C=C1
- ATP (MNXM3; chebi:30616), C10H12N5O13P3, charge -4, SMILES NC1=NC=NC2=C1N=CN2[C@@H]1O[C@H](COP(=O)([O-])OP(=O)([O-])OP(=O)([O-])[O-])[C@@H](O)[C@H]1O
- CoA (MNXM727276; chebi:57287), C21H32N7O16P3S, charge -4, SMILES CC(C)(COP(=O)([O-])OP(=O)([O-])OC[C@H]1O[C@@H](N2C=NC3=C2N=CN=C3N)[C@H](O)[C@@H]1OP(=O)([O-])[O-])[C@@H](O)C(=O)NCCC(=O)NCCS
- 4-hydroxyphenylacetate (MNXM735208; chebi:48999), C8H7O3, charge -1, SMILES O=C([O-])CC1=CC=C(O)C=C1
EC numbers: 6.2.1.-

The same reaction in each source database:
- KEGG R02699 (4-hydroxyphenylacetate:CoA ligase (AMP-forming)): ATP + 4-Hydroxyphenylacetate + CoA <=> AMP + Diphosphate + 4-Hydroxyphenylacetyl-CoA
- ModelSEED rxn01946 (4-Hydroxyphenylacetate:CoA ligase (AMP-forming); R02699; phenylacetate-CoA ligase (hydroxyphenylacetate)): ATP + CoA + 4-Hydroxyphenylacetate = PPi + AMP + H+ + 4-Hydroxyphenylacetyl-CoA
